Nitrofurantoin
Rattus norvegicus, Comparative Toxicogenomics Database, MeSH D009582

Nitrofurantoin results in increased expression of mRNA:
- Aldoa, Hmox1, Jun, Orm1, Stat3 (PMID 11841787)
- Lmcd1, Tgfb2 (PMID 23558518)
- Hspa8 (PMID 7626009)

Nitrofurantoin results in decreased activity of protein:
- Agt, Cat, Gsr (PMID 1313237)

Nitrofurantoin results in increased expression of protein:
- Aldoa, Orm1 (PMID 11841787)

Nitrofurantoin results in increased activity of protein:
- Hif1a, Stat3 (PMID 11841787)

Interactions in context:
- ABCG2 affects the susceptibility to Nitrofurantoin (PMID 19105722)
- ABCG2 protein affects the abundance of Nitrofurantoin (PMID 18799806)
- ABCG2 results in increased secretion of Nitrofurantoin (PMID 19105722)
- chrysin inhibits the reaction [ABCG2 protein affects the transport of Nitrofurantoin] (PMID 19732493)
- Elacridar inhibits the reaction [ABCG2 protein affects the transport of Nitrofurantoin] (PMID 18799806)
- Nitrofurantoin inhibits the reaction [Tetrachlorodibenzodioxin results in increased activity of CYP1A1 protein] (PMID 18493746)
- diphenyleneiodonium inhibits the reaction [POR protein affects the metabolism of Nitrofurantoin] (PMID 18206659)
- NADP affects the reaction [POR protein affects the metabolism of Nitrofurantoin] (PMID 18206659)
- Nitrofurantoin inhibits the reaction [POR protein results in increased metabolism of Misonidazole] (PMID 6802140)
- POR protein affects the metabolism of Nitrofurantoin (PMID 18206659)

Effects on cell and tissue processes:
- Nitrofurantoin results in increased positive regulation of DNA catabolic process, in Kidney (PMID 25772432)
- [Nitrofurantoin results in increased positive regulation of DNA catabolic process] which results in increased abundance of 8-Hydroxy-2'-Deoxyguanosine, in Kidney (PMID 25772432)
- Nitrofurantoin results in increased response to oxidative stress, in Hepatocytes, Cells, Cultured (PMID 8373174)
- Nitrofurantoin affects spermatogenesis, in Testis (PMID 7861548)
